L-methionine biosynthesis via salvage pathway in Puccinia graminis f. sp. tritici (strain CRL 75-36-700-3 / race SCCL) (Black stem rust fungus)

Class: Amino-acid biosynthesis

Sub-pathway: S-methyl-5-thio-alpha-D-ribose 1-phosphate from S-methyl-5'-thioadenosine (phosphorylase route)
Step 1 of 1: S-methyl-5'-thioadenosine phosphorylase 2, gene PGTG_06407, UniProt E3K7C1, EC 2.4.2.28
  S-methyl-5'-thioadenosine + phosphate => 5-(methylsulfanyl)-alpha-D-ribose 1-phosphate + adenine [RHEA:11852]
  Location: Cytoplasm. Nucleus
  Evidence for the pathway: by sequence model
Step 1 of 1: S-methyl-5'-thioadenosine phosphorylase 1, gene PGTG_06409, UniProt E3K7C3, EC 2.4.2.28
  S-methyl-5'-thioadenosine + phosphate => 5-(methylsulfanyl)-alpha-D-ribose 1-phosphate + adenine [RHEA:11852]
  Location: Cytoplasm. Nucleus
  Function: Catalyzes the phosphorolytic cleavage of S-methyl-5'-thioadenosine (MTA) to adenine and 5-methylthioribose1-phosphate. Involved in the breakdown of MTA, a major by-product of polyamine biosynthesis. Responsible for the first step in the methionine salvage pathway after MTA has been generated from S-adenosylmethionine. Has broad substrate specificity with 6-aminopurine nucleosides as preferred substrates.
  Evidence for the pathway: by sequence model

Sub-pathway: L-methionine from S-methyl-5-thio-alpha-D-ribose 1-phosphate
Step 5 of 6: Acireductone dioxygenase, gene ADI1, UniProt E3KY53, EC 1.13.11.54, 1.13.11.53
  1,2-dihydroxy-5-(methylsulfanyl)pent-1-en-3-one + O2 = 4-methylsulfanyl-2-oxobutanoate + formate + 2 H(+) [RHEA:24504]
  1,2-dihydroxy-5-(methylsulfanyl)pent-1-en-3-one + O2 = 3-(methylsulfanyl)propanoate + CO + formate + 2 H(+) [RHEA:14161]
  Cofactors: Fe(2+), Ni(2+)
  Location: Cytoplasm. Nucleus
  Function: Catalyzes 2 different reactions between oxygen and the acireductone 1,2-dihydroxy-3-keto-5-methylthiopentene (DHK-MTPene) depending upon the metal bound in the active site. Fe-containing acireductone dioxygenase (Fe-ARD) produces formate and 2-keto-4-methylthiobutyrate (KMTB), the alpha-ketoacid precursor of methionine in the methionine recycle pathway. Ni-containing acireductone dioxygenase (Ni-ARD) produces methylthiopropionate, carbon monoxide and formate, and does not lie on the methionine recycle pathway.
  Evidence for the pathway: by sequence model
